Level of organisation: Molecular
Upstream events: GSK3beta inactivation
Downstream events: foxi1 expression, increased
Taxa (evidence): zebrafish (high)
Life stages: Embryo (high)
Sex: Unspecific (high)

Name: Repression of Gbx2 expression
Key event 1902, AOP-Wiki

Part of:
- GSK3beta inactivation leading to increased mortality via defects in developing inner ear (AOP 410, as key event)

How it works:
During vertebrate brain development, the gastrulation brain homeobox 2 gene (gbx2) is expressed in the forebrain (Z. Wang et al., 2018). The genes encoding the Gbx-type homeodomain transcription factors have been identified in a variety of vertebrates, and are primarily implicated in the regulation of various aspects of vertebrate brain development (Nakayama et al., 2017). Gbx2 exhibits DNA-binding transcription factor activity, RNA polymerase II-specific. Involved in cerebellum development; iridophore differentiation; and telencephalon regionalization. Predicted to localize to nucleus. Is expressed in several structures, including midbrain hindbrain boundary neural keel; midbrain hindbrain boundary neural rod; midbrain neural rod; nervous system; and presumptive rhombomere 1. Orthologous to human GBX2 (gastrulation brain homeobox 2) (ZFIN Gene: Gbx2, n.d.). Gbx2 is one of the key downstream markers of FGF and WNT signaling (Wang et al., 2018), representative marker of anteroposterior (AP) axis patterning and midbrain specification (Kim et al., 2018).

How it is measured or detected:
Repression of expression can be measured with reverse transcription polymerase chain reaction (RT-PCR). This technique is primarily used to measure the amount of specific RNA which is achieved by monitoring the amplification reaction using fluorescence, a technique called real-time PCR or quantitative PCR (qPCR) (Wong & Medrano, 2005). Combined RT-PCR and qPCR are routinely used for analysis of gene expression. Measuring changes in Gbx2 expression are described in detail in (Rhinn et al., 2003; Nakayama et al., 2017; Wang et al., 2018).

Taxonomic applicability:
The gastrulation brain homebox (Gbx) group of transcription factor genes, composed of two genes, gbx1 and gbx2, in vertebrates, is also present in invertebrates (Chiang et al., 1995), and can be regarded as widely conserved among animals (Wang et al., 2018). Gbx2 functions in a variety of developmental processes after midbrain-hindbrain boundary (MHB) establishment. (Burroughs-Garcia et al., 2011) data demonstrate that the role of gbx2 in anterior hindbrain development is functionally conserved between zebrafish and mice. This gene was shown to be required for neural crest (NC) formation in mice (B. Li et al., 2009; Roeseler et al., 2012). In Xenopus gbx2 is the earliest factor for specifying neural crest (NC) cells, and that gbx2 is directly regulated by NC inducing signaling pathways, such as Wnt/β-catenin signaling (Li et al., 2009).

References:
Chiang, C., Young, K. E., & Beachy, P. A. (1995). Control of Drosophila tracheal branching by the novel homeodomain gene unplugged, a regulatory target for genes of the bithorax complex. Development, 121(11), 3901–3912.
Li, B., Kuriyama, S., Moreno, M., & Mayor, R. (2009). The posteriorizing gene Gbx2 is a direct target of Wnt signalling and the earliest factor in neural crest induction. Development, 136(19), 3267–3278. https://doi.org/10.1242/dev.036954
Luu, B., Ellisor, D., & Zervas, M. (2011). The Lineage Contribution and Role of Gbx2 in Spinal Cord Development. PLoS ONE, 6. https://doi.org/10.1371/journal.pone.0020940
Nakayama, Y., Inomata, C., Yuikawa, T., Tsuda, S., & Yamasu, K. (2017). Comprehensive analysis of target genes in zebrafish embryos reveals gbx2 involvement in neurogenesis. Developmental Biology, 430(1), 237–248. https://doi.org/10.1016/j.ydbio.2017.07.015
Rhinn, M. et al. (2003) ‘Cloning, expression and relationship of zebrafish gbx1 and gbx2 genes to Fgf signaling’, Mechanisms of Development, 120(8), pp. 919–936. doi: 10.1016/S0925-4773(03)00135-7.
Roeseler, D. A., Sachdev, S., Buckley, D. M., Joshi, T., & Wu, D. K. (2012). Elongation Factor 1 alpha1 and Genes Associated with Usher Syndromes Are Downstream Targets of GBX2. PLoS ONE, 7(11), 47366. https://doi.org/10.1371/journal.pone.0047366
Wang, Z., Nakayama, Y., Tsuda, S., & Yamasu, K. (2018). The role of gastrulation brain homeobox 2 (gbx2) in the development of the ventral telencephalon in zebrafish embryos. Differentiation, 99(December 2017), 28–40. https://doi.org/10.1016/j.diff.2017.12.005
ZFIN Gene: gbx2. (n.d.). Retrieved April 12, 2021, from https://zfin.org/ZDB-GENE-020509-2